# Zanamivir
KEGG drug group DG00664

[Class]
- Antiviral
- DG03029  Anti-influenza virus agent
- DG02842  Neuraminidase inhibitor

[Members]
- D00902  Zanamivir (USP/INN)  <US>
- D01937  Zanamivir hydrate (JAN)  <JP>

[Comment]
- ATC code: J05AH01
